Apoptotic DNA Fragmentation and Tissue Homeostasis (SMP0063772, PW064764)

Organism: Homo sapiens
Category: Protein Pathway / Gene Regulatory; Apoptosis Signaling; Transport/Degradation; Cellular Response

Description
Apoptotic endonucleases degrade chromosomal DNA during programmed cell death. ICAD and CAD exist in the nucleus in normal cells and is a major endonuclease in apoptosis. Its activation is normally caspase dependent. EndoG resides in mitochondria in normal cells and travels to the nucleus, where it fragments chromosomal DNA upon activation of apoptosis. Once released from the mitochondrial intermembrane space, EndoG activity is caspase independent.

Proteins
Endonuclease G, mitochondrial (ENDOG, Q14249); High mobility group protein B2 (HMGB2, P26583); High mobility group protein B1 (HMGB1, P09429); DNA topoisomerase 2-alpha (TOP2A, P11388); DNA fragmentation factor subunit alpha (DFFA, O00273); Caspase-7 (CASP7, P55210); CAD protein (CAD, P27708); Caspase-3 (CASP3, P42574); Granzyme B (GZMB, P10144)

Reactions and transport
1. Transport: Endonuclease G, mitochondrial (ENDOG) [Cytoplasm] => Endonuclease G, mitochondrial (ENDOG) [Nucleus]
2. Transport: Endonuclease G, mitochondrial (ENDOG) [Mitochondrion] => Endonuclease G, mitochondrial (ENDOG) [Cytoplasm]
3. ICAD (Homo sapiens)_CAD protein (Homo sapiens) (CAD, DFFA) => DNA fragmentation factor subunit alpha (DFFA); in Cytoplasm

Regulation
[ICAD:CAD protein] activates (+) CAD-Topo II-HMG 1-HMG 2-H1 (TOP2A, HMGB1, HMGB2, CAD)
Caspase-3 (CASP3) activates (+) [ICAD:CAD protein]
Granzyme B (GZMB) activates (+) [ICAD:CAD protein]
Caspase-7 (CASP7) activates (+) [ICAD:CAD protein]

References
PMID 11849972, PMID 7789991, PMID 15164053, PMID 15489334, PMID 1979741, PMID 15890648, PMID 8619816, PMID 9795238, PMID 2845399, PMID 8393377, PMID 14532127, PMID 15014079, PMID 16855214